Complex: IL2RG-JAK3 complex
Species: Homo sapiens
Database: CORUM
Description: Janus kinase (JAK) is a family of cytoplasmic non-receptor tyrosine kinases that includes four members, namely JAK1, JAK2, JAK3, and TYK2. The JAKs transduce cytokine signaling through the JAK-STAT pathway, which regulates the transcription of several genes involved in inflammatory, immune, and cancer conditions (PMID: 35631587). Two Janus family protein tyrosine kinases (PTKs), Jak1 and Jak3, were shown to associate with IL2RB and IL2RG, respectively, and their PTK activities are increased after IL-2 stimulation. It is likely that Jak3 has to be brought into proximity to Jak1 for its phosphorylation and activation and that this event is mediated by the ligand-induced heterodimerization of IL2RB and IL2RG chains. These findings suggest the obligatory role of Jak3 in Jak1 activation (PMID: 7568005). IL-2 induced Jak3-IL2RB and increased Jak3-IL2RG-associations. Truncations of IL2RG and a gamma chain point mutation, causing moderate X-linked combined immunodeficiency (XCID), decreased IL2RG-Jak3 association (PMID: 7973658).
Functions: cytokine receptor binding; protein phosphorylation; cytokine-mediated signaling pathway; activation of Janus kinase activity; protein tyrosine kinase binding
Disease: Mutations of Jak3 may result in X-linked severe combined immuno-deficiency (XSCID)-like phenotype (PMID: 7973658).
Drugs: The JAK3 inhibitor delgocitinib shows one conventional hydrogen bond with Leu905 and an electrostatic interaction (attractive charge) with Asp967. A high inhibitory activity against JAK3 was found with with peficitinib and tofacitinib (drugs with drug targets JAK1, JAK2, and JAK3 against Rheumatoid arthritis, Psoriatic arthritis, Ulcerative colitis, Juvenile idiopathic arthritis, Ankylosing spondylitis). Ritlecitinib is an irreversible inhibitor of JAK3, which is currently under evaluation in clinical trials in humans. The inhibitory activity of ritlecitinib was mediated by a covalent interaction with Cys909 residue in JAK3 (PMID: 35631587).
Cell line: human NK-like cell line YT, NK3.3 cells, COS-7 cells transfected with human Jak3
Purification: coimmunoprecipitation
Reference: PMID 7973658

Subunits (2):
- IL2RG (interleukin 2 receptor subunit gamma): Cytokine receptor common subunit gamma
- JAK3 (Janus kinase 3): Tyrosine-protein kinase JAK3
